A KEGG ortholog group

[Functional classification]
KEGG Orthology (KO) > Brite Hierarchies > Protein families: signaling and cellular processes > Prokaryotic defense system
Prokaryotic defense system > Toxin-antitoxin system (TA system) > Type IV TA system > YeeV-YeeU

This ortholog is cytoskeleton bundling-enhancing protein CbeA and related proteins.
KEGG ortholog K18838
Symbol: cbeA

[Genes in model organisms]
Escherichia coli K-12 MG1655: yafW, yagB, cbeA, yfjZ

[References]
Masuda H et al. YeeU enhances the bundling of cytoskeletal polymers of MreB and FtsZ, antagonizing the CbtA (YeeV) toxicity in Escherichia coli. Mol Microbiol 84:979-89 (2012) doi:10.1111/j.1365-2958.2012.08068.x
Brown JM and Shaw KJ. A novel family of Escherichia coli toxin-antitoxin gene pairs. J Bacteriol 185:6600-8 (2003) doi:10.1128/JB.185.22.6600-6608.2003
